Organism: Homo sapiens

Steps in order:

Step 1: pp1a forms a dimer
This COVID-19 event has been created by a combination of computational inference (see https://reactome.org/documentation/inferred-events) from SARS-CoV-1 data and manual curation, as described in the summation for the overall SARS-CoV-2 infection pathway.
In the host cell cytosol the pp1a polyprotein spontaneously dimerizes. This temporary dimer has weak protease activity (Chen et al, 2010)
Inputs: 2 pp1a (ORF1ab)
Outputs: pp1a dimer
Compartment: cytosol
Where:
  pp1a dimer = complex of 2 pp1a (ORF1ab)
References, PMID: 27799534, 21203998
Follows, from another pathway: mRNA1 is translated to pp1a
Next: step 2

Step 2: pp1a cleaves itself
The crucial step of autocleavage of pp1a involves the formation of an "intermediate" pp1a dimer which has weak protease activity. This "embedded" 3CLp liberates itself by cleaving the ends off its monomer in trans. Only after that occurs does the cleaved 3CLp form a dimer, the most efficient form of the enzyme (Noske et al, 2021).
Inputs: pp1a (ORF1ab) + 2 H2O
Outputs: pp1a-nsp1-4 (ORF1ab) + pp1a-3CL (ORF1ab) + pp1a-nsp6-11 (ORF1ab)
Compartment: cytosol
Catalyst: pp1a dimer, cysteine-type endopeptidase activity (EC 3.4.22.-)
References, PMID: 34174328
Follows, from another pathway: mRNA1 is translated to pp1a
Next: step 13, step 6, step 3, step 10
Leads on, in another pathway, to: Enhanced autophagosome formation

Step 3: 3CLp forms a homodimer
SARS-Cov-2 main protease forms a tight dimer. Dimerization of the enzyme is necessary for catalytic activity (Zhang et al, 2020; Davis et al, 2021).
Inputs: 2 nsp5
Outputs: 3CLp dimer
Compartment: cytosol
Where:
  nsp5 = any of pp1a-3CL (ORF1ab), pp1ab-nsp5 (rep)
  3CLp dimer = complex of 2 nsp5
References, PMID: 34399606, 32198291
Next: step 13, step 4, step 18, step 5
Leads on, in another pathway, to: SARS-CoV-2 3CLpro dimer binds to STING; SARS-CoV-2 3CLpro dimer cleaves NLRP12; SARS-CoV-2 3CLpro dimer cleaves TAB1

Step 4: 3CLp cleaves pp1ab
Main protease of SARS-CoV-2 (3CLpro, nsp5) cleaves all cleavage sites of pp1a and ppa1b starting with nsp4/5, thus cleaving itself, and all the cytosolic RTC proteins. This is essential for maturation of the viral replicase complex and for making it fully functional (Du et al, 2021).
Inputs: pp1ab (rep)(1-7096) [cytosol] + 11 H2O [cytosol]
Outputs: pp1ab-ns9 (rep) [cytosol] + pp1ab-ns7 (rep) [cytosol] + pp1ab-nsp1-4 (rep) [cytosol] + Helicase (rep)(5325-5925) [cytosol] + pp1ab-nsp15 (rep)(6453-6798) [cytosol] + pp1ab-nsp16 (rep)(6799-7096) [cytosol] + pp1ab-ns10 (rep) [cytosol] + pp1ab-ns6 (rep) [endoplasmic reticulum membrane] + pp1ab-nsp14 (rep)(5926-6452) [cytosol] + pp1ab-ns8 (rep) [cytosol] + pp1ab-nsp5 (rep) [cytosol] + pp1ab-nsp12 (rep) [cytosol]
Catalyst: 3CLp dimer [cytosol], cysteine-type endopeptidase activity (EC 3.4.22.-)
Inhibitors (-): 3CLp dimer:3CLp inhibitors [cytosol]
Where:
  3CLp dimer:3CLp inhibitors = complex of 3CLp inhibitors, 3CLp dimer
  3CLp inhibitors = any of victrelis, ebselen, PF-00835231, nirmatrelvir, compound 11r, compound 13b, baicalein, baicalin, narlaprevir, simeprevir, suramin, telaprevir, mefloquine, nelfinavir, vaniprevir
  victrelis = boceprevir [Guide to Pharmacology:7876]
  ebselen = ebselen [Guide to Pharmacology:10583]
  PF-00835231 = PF-00835231 [Guide to Pharmacology:11250]
  nirmatrelvir = nirmatrelvir [Guide to Pharmacology:11503]
  compound 11r = compound 11r [Guide to Pharmacology:10705]
  compound 13b = compound 13b [Guide to Pharmacology:10720]
  baicalein = baicalein [Guide to Pharmacology:5144]
  baicalin = baicalin [Guide to Pharmacology - Ligands:13076]
  narlaprevir = narlaprevir [Guide to Pharmacology:11572]
  simeprevir = simeprevir [Guide to Pharmacology:7367]
  suramin = suramin [Guide to Pharmacology:1728]
  telaprevir = telaprevir [Guide to Pharmacology:7871]
  mefloquine = mefloquine [Guide to Pharmacology:4252]
  nelfinavir = nelfinavir [Guide to Pharmacology:11090]
  vaniprevir = vaniprevir [Guide to Pharmacology:11570]
References, PMID: 34847508, 34437808
Follows, from another pathway: mRNA1 is translated to pp1ab
Next: step 6, step 14, step 17, step 16, step 3, step 15, step 10
Leads on, in another pathway, to: SARS-CoV-2 nsp8 binds to 7SL RNA; SARS-CoV-2 nsp13 binds TBK1; SARS-CoV-2 nsp9 binds to 7SL RNA; Nsp3, nsp4, and nsp6 produce replicative organelles; nsp12 guanylates nsp7; nsp13 binds DDX5; nsp13 binds nsp12; nsp7 binds nsp8; SARS-CoV-2 nsp16 binds to U1 snRNA; nsp16 binds nsp10; nsp15 forms a hexamer; nsp14 binds nsp10; nsp16 binds VHL; SARS-CoV-2 nsp16 binds to U2 snRNA; nsp8 binds MAP1LC3B

Step 5: 3CLp cleaves pp1a
Main protease of SARS-CoV-2 (3CLpro, nsp5) cleaves all cleavage sites of pp1a and ppa1b starting with nsp4/5, thus cleaving itself, and all the cytosolic RTC proteins. This is essential for maturation of the viral replicase complex and for making it fully functional (Du et al, 2021).
Inputs: pp1a (ORF1ab) + 2 H2O
Outputs: pp1a-nsp1-4 (ORF1ab) + pp1a-3CL (ORF1ab) + pp1a-nsp6-11 (ORF1ab)
Compartment: cytosol
Catalyst: 3CLp dimer, cysteine-type endopeptidase activity (EC 3.4.22.-)
Inhibitors (-): 3CLp dimer:3CLp inhibitors
References, PMID: 34847508, 34437808
Follows, from another pathway: mRNA1 is translated to pp1a
Next: step 13, step 6, step 3, step 15, step 10
Leads on, in another pathway, to: SARS-CoV-2 nsp8 binds to 7SL RNA; SARS-CoV-2 nsp9 binds to 7SL RNA; nsp12 guanylates nsp7; Enhanced autophagosome formation

Step 6: nsp1-4 cleaves itself
This COVID-19 event has been created by a combination of computational inference (see https://reactome.org/documentation/inferred-events) from SARS-CoV-1 data and manual curation, as described in the summation for the overall SARS-CoV-2 infection pathway.
The papain-like protease domain of the nsp1-4 fragment alone is sufficient for processing the nsp1/2 and nsp2/3 cleavage sites (Harcourt et al, 2004).
Inputs: nsp1-4 + 2 H2O
Outputs: nsp3-4 + nsp2 + nsp1
Compartment: cytosol
Catalyst: pp1a-nsp1-4 (ORF1ab), cysteine-type endopeptidase activity (EC 3.4.22.-)
Where:
  nsp1-4 = any of pp1a-nsp1-4 (ORF1ab), pp1ab-nsp1-4 (rep)
  nsp3-4 = any of pp1a-nsp3-4 (ORF1ab), pp1ab-nsp3-4 (rep)
  nsp2 = any of pp1a-ns2 (ORF1ab), pp1ab-nsp2 (rep)
  nsp1 = any of pp1a-ns1 (ORF1ab), pp1ab-nsp1 (rep)
References, PMID: 15564471
Next: step 7, step 8
Leads on, in another pathway, to: SARS-CoV-2 nsp1 binds to 40S ribosomal complex

Step 7: nsp3-4 is glycosylated
This COVID-19 event has been created by a combination of computational inference (see https://reactome.org/documentation/inferred-events) from SARS-CoV-1 data and manual curation, as described in the summation for the overall SARS-CoV-2 infection pathway.
To process the nsp3/4 cleavage site, PL-PRO and, presumably, nsp3-4 need to be glycosylated and localized to a membrane (Harcourt et al, 2004)
Inputs: nsp3-4 [cytosol] + a nucleotide sugar [cytosol]
Outputs: nucleoside 5'-diphosphate(3-) [cytosol] + N-glycan nsp3-4 [endoplasmic reticulum membrane] + H+ [cytosol]
Where:
  a nucleotide sugar = nucleotide-sugar
  N-glycan nsp3-4 = any of N-glycan pp1a-nsp3-4 (ORF1ab), N-glycan pp1ab-nsp3-4 (rep)
  N-glycan pp1a-nsp3-4 (ORF1ab): with N-glycosylated residue
  N-glycan pp1ab-nsp3-4 (rep): with N-glycosylated residue
References, PMID: 15564471
Next: step 8

Step 8: nsp3-4 cleaves itself
This COVID-19 event has been created by a combination of computational inference (see https://reactome.org/documentation/inferred-events) from SARS-CoV-1 data and manual curation, as described in the summation for the overall SARS-CoV-2 infection pathway.
To process the nsp3/4 cleavage site, PL-PRO and, presumably, nsp3-4 need to be glycosylated and localized to a membrane (Harcourt et al, 2004).
Inputs: nsp3-4 + H2O
Outputs: nsp3 + nsp4
Compartment: cytosol
Catalyst: N-glycan pp1ab-nsp3-4 (rep) [endoplasmic reticulum membrane], cysteine-type endopeptidase activity (EC 3.4.22.-)
Where:
  nsp3 = any of pp1a-ns3 (ORF1ab), pp1ab-nsp3 (rep)
  nsp4 = any of pp1a-ns4 (ORF1ab), pp1ab-nsp4 (rep)(2764-3263)
References, PMID: 15564471
Next: step 12, step 9, step 11

Step 9: nsp3 is glycosylated
This COVID-19 event has been created by a combination of computational inference (see https://reactome.org/documentation/inferred-events) from SARS-CoV-1 data and manual curation, as described in the summation for the overall SARS-CoV-2 infection pathway.
To process the nsp3/4 cleavage site, PL-PRO and, presumably, nsp3-4 need to be glycosylated and localized to a membrane (Harcourt et al, 2004)
Inputs: nsp3 [cytosol] + a nucleotide sugar [cytosol]
Outputs: nucleoside 5'-diphosphate(3-) [cytosol] + N-glycan nsp3 [endoplasmic reticulum membrane] + H+ [cytosol]
Where:
  N-glycan nsp3 = any of N-glycan pp1a-nsp3 (ORF1ab), N-glycan pp1ab-nsp3 (rep)
  N-glycan pp1a-nsp3 (ORF1ab): with N-glycosylated residue
  N-glycan pp1ab-nsp3 (rep): with N-glycosylated residue
References, PMID: 15564471
Next: step 10
Leads on, in another pathway, to: SARS-CoV-2 nsp3 deISGylates ISGylated IRF3; Nsp3, nsp4, and nsp6 produce replicative organelles; SARS-CoV-2 nsp3 deISGylates ISGylated IFIH1; SARS-CoV-2 nsp3 cleaves IRF3

Step 10: nsp3 cleaves nsp1-4
Glycosylated nsp3 (papain-like protease) of SARS-CoV-2 cleaves the N-proximal polyprotein regions at three sites. Polyprotein cleavage is essential for generation of the nsp1-4 viral proteins, and therefore essential for virus replication (Swaim et al, 2020).
Inputs: nsp1-4 + 3 H2O
Outputs: nsp3 + nsp2 + nsp1 + nsp4
Compartment: cytosol
Catalyst: N-glycan nsp3 [endoplasmic reticulum membrane], cysteine-type endopeptidase activity (EC 3.4.22.-)
References, PMID: 32637945
Next: step 12, step 9, step 11

Step 11: nsp3 binds to PLpro inhibitors
SARS-CoV-2 papain-like protease (PLpro, nsp3) is essential for production of nsp1, which shuts down host translation, and of nsp4, which is part of the viral replication-translation complex. By deISGylating IRF3, nsp3 is also a main factor in viral modulation of the host innate immune response.
Aside from both being cysteine-type proteases, the active site of nsp3 does not share structural similarity with the HCV NS3/4A or SARS-CoV-2 3CLp proteases. Nevertheless, several HCV drugs inhibit nsp3. Asunaprevir inhibited nsp3 with an IC50 value of 53.9 ± 2.1 µM. Poor solubility of the less-active simeprevir and grazoprevir limited IC50 value determination. Asunaprevir also showed inhibition of nsp3 from alpha- and other betacoronaviruses (Anson et al, 2020). In another study, paritaprevir, simeprevir, vaniprevir and grazoprevir were found to inhibit nsp3, and virus replication in Vero E6 and hACE2-293T cells. Synergy with the viral polymerase inhibitor remdesivir was seen, increasing remdesivir’s antiviral activity as much as 10-fold (Bafna et al, 2021).
Thioguanine (6-TG) is an oral cancer medication. It inhibits nsp3 protease activity and replication of SARS-CoV-2 in Vero-E6 and Calu3 cells at submicromolar levels (Swaim et al, 2020).
Inputs: nsp3 + nsp3 inhibitors
Outputs: nsp3:PLpro inhibitors
Compartment: cytosol
Where:
  nsp3 inhibitors = any of Sunvepra, veruprevir, simeprevir, grazoprevir, vaniprevir, thioguanine
  Sunvepra = asunaprevir [Guide to Pharmacology:10882]
  veruprevir = paritaprevir [Guide to Pharmacology:11273]
  grazoprevir = grazoprevir [Guide to Pharmacology:11573]
  thioguanine = thioguanine [Guide to Pharmacology:6845]
  nsp3:PLpro inhibitors = complex of nsp3, nsp3 inhibitors
References, PMID: 33984267, 33574416, 32637945

Step 12: nsp4 is glycosylated
This COVID-19 event has been created by a combination of computational inference (see https://reactome.org/documentation/inferred-events) from SARS-CoV-1 data and manual curation, as described in the summation for the overall SARS-CoV-2 infection pathway.
Part of nsp4 protein becomes N-glycosylated and gets recruited to the replication complexes in infected cells (Oostra et al, 2007).
Inputs: a nucleotide sugar [cytosol] + nsp4 [cytosol]
Outputs: N-glycan nsp4 [endoplasmic reticulum membrane] + nucleoside 5'-diphosphate(3-) [cytosol] + H+ [cytosol]
Where:
  N-glycan nsp4 = any of N-glycan pp1a-nsp4 (ORF1ab), N-glycan pp1ab-nsp4 (rep)(2764-3263) {N-glycosylated residue}
  N-glycan pp1a-nsp4 (ORF1ab): with N-glycosylated residue at 2871
References, PMID: 17855519
Leads on, in another pathway, to: Nsp3, nsp4, and nsp6 produce replicative organelles

Step 13: 3CLp cleaves nsp6-11
Main protease of SARS-CoV-2 (3CLpro, nsp5) cleaves all cleavage sites of pp1a and ppa1b starting with nsp4/5, thus cleaving itself, and all the cytosolic RTC proteins. This is essential for maturation of the viral replicase complex and for making it fully functional (Du et al, 2021).
Inputs: pp1a-nsp6-11 (ORF1ab) [cytosol] + 2 H2O [cytosol]
Outputs: pp1a-ns11 (ORF1ab) [cytosol] + pp1a-nsp6 (ORF1ab) [endoplasmic reticulum membrane] + pp1a-ns8 (ORF1ab) [cytosol] + pp1a-ns10 (ORF1ab) [cytosol] + pp1a-ns7 (ORF1ab) [cytosol] + pp1a-ns9 (ORF1ab) [cytosol]
Catalyst: 3CLp dimer [cytosol], cysteine-type endopeptidase activity (EC 3.4.22.-)
Inhibitors (-): 3CLp dimer:3CLp inhibitors [cytosol]
References, PMID: 34847508, 34437808
Next: step 14, step 15
Leads on, in another pathway, to: Nsp3, nsp4, and nsp6 produce replicative organelles; nsp12 guanylates nsp7; nsp7 binds nsp8; nsp16 binds nsp10; nsp14 binds nsp10; nsp12 binds nsp7 and nsp8; nsp8 binds MAP1LC3B

Step 14: nsp6 localizes to the nuclear envelope
The cell's outer nuclear membrane is continuous with the endoplasmic reticulum membrane (ER). SARS-CoV-2 nsp6 has six transmembrane domains and shows ER and perinuclear localization (Lee et al, 2021).
Inputs: Non-structural protein 6 [endoplasmic reticulum membrane]
Outputs: Non-structural protein 6 [nuclear envelope]
Where:
  Non-structural protein 6 = any of pp1a-nsp6 (ORF1ab), pp1ab-ns6 (rep)
References, PMID: 33766124

Step 15: nsp9 forms a homotetramer
Nonstructural protein 9 from SARS-Cov-2 is an obligate homodimer, comprising a unique fold that associates via an unusual α-helical GxxxG interaction motif. The integrity of this motif is considered important for viral replication (Littler et al, 2020; Miknis et al, 2009). The dimer units associate to form tetramers (Zhang et al, 2020).
Inputs: 4 nsp9
Outputs: nsp9 tetramer
Compartment: cytosol
Where:
  nsp9 = any of pp1a-ns9 (ORF1ab), pp1ab-ns9 (rep)
  nsp9 tetramer = complex of 2 nsp9 homodimer
  nsp9 homodimer = complex of 2 nsp9
References, PMID: 32592996, 19153232, 34765992

Step 16: nsp12 acquires Fe-S cluster cofactors
The catalytic subunit nsp12 of SARS-CoV-2 RNA-dependent RNA polymerase interacts with parts of the host's iron-sulfur cluster biogenesis machinery, which facilitates Fe-S cluster transfer from the main scaffold protein, ISCU. Coordination of nsp12 with two 4Fe-4S clusters was confirmed, ligated by cysteine residues located in two sites previously identified in cryo-EM structures as zinc-binding. Functionally the clusters are required for the RNA polymerase activity of the nsp12-nsp7-nsp8 complex, in addition to presumably maintaining structure. This function can be partially restored by zinc ions (Maio et al, 2021).
Inputs: 2 ISCU:Fe4S4 + pp1ab-nsp12 (rep)
Outputs: 2 ISCU + nsp12:2Fe4S4
Compartment: cytosol
Where:
  ISCU:Fe4S4 = complex of (4Fe-4S)(2+), ISCU
  (4Fe-4S)(2+) = tetra-mu3-sulfido-tetrairon(2+)
  nsp12:2Fe4S4 = complex of 2 (4Fe-4S)(2+), pp1ab-nsp12 (rep)
References, PMID: 34083449
Leads on, in another pathway, to: nsp12 binds nsp7 and nsp8

Step 17: nsp16 localizes to the nucleus
SARS-CoV-2 nsp16 localizes in the nucleus upon SARS-CoV-2 infection, and when expressed in human cells, where it disrupts global mRNA splicing (Banerjee et al, 2020).
Inputs: pp1ab-nsp16 (rep)(6799-7096) [cytosol]
Outputs: pp1ab-nsp16 (rep)(6799-7096) [nucleoplasm]
References, PMID: 33080218

Step 18: 3CLp dimer binds 3CLp inhibitors
The rep proteases that are essential for viral polyprotein processing by the coronaviruses and enteroviruses exhibit a strong preference for substrates containing Gln at P1 position, and share an active-site conformation that engages the substrate's P1 residue. PF-00835231, compound 11r and compound 13b are peptidomimetic α-ketoamides that function as high-affinity non-cleavable substrate analogues and thus exhibit antiviral activity against dimeric 3C-like proteinases (3CLp dimer) of coronaviruses and enteroviruses (Chen et al. 2005, Zhang et al. 2020). Nirmatrelvir contains the amide as part of a heterocycle and is optimized for oral delivery (Vandyck & Deval, 2021).
The clinical safety and efficacy of α-ketoamides in Covid-19 are under investigation. The compound PF-00835231 is in a phase I trial NCT04535167 (as phosphate prodrug), and nirmatrelvir was the subject of the phase I trial NCT04756531 that showed plasma concentrations were considerably above the SARS-COV-2 antiviral EC90 value (Owen et al, 2021). In the followup phase 2/3 trial (NCT04960202) interim analysis the drug was found to reduce the risk of hospitalization or death by 89% compared to placebo. This lead to emergency approval of the combination with ritonavir as Paxlovid.
In addition to α-ketoamides other compounds inhibit 3C-like proteinases.
Boceprevir, narlaprevir, simeprevir, telaprevir and vaniprevir are hepatitis C drugs that inhibit HCV nsp3 protease, as well as SARS-CoV-2 3CLp (Ma et al, 2020; Lo et al, 2020; Anson et al, 2020; Kneller et al, 2020; Bafna et al, 2021; Jan et al, 2021). Nelfinavir is an HIV protease inhibitor that also inhibits nsp3 at IC50 of 118 ± 18 µM (Jan et al, 2021). However, nelfinavir mesylate exhibited 15-fold higher anti–SARS-CoV-2 activity than boceprevir due to Spike inhibition (Musarrat et al, 2020).
Suramin is used to treat African sleeping sickness and river blindness, the mechanism of which is not clear. It inhibits nsp3 at an IC50 of 6.5 μM (Zhu et al, 2020). Baicalin and baicalein are natural flavonoids from Scutellaria species, used in folklore medicine and were investigated in phase I trials. They inhibit nsp3 at IC50 of 6.41 ± 0.95 µM, and 0.94 ± 0.20 µM respectively (Su et al, 2020). Ebselen is a mimic of glutathione peroxidase with antioxidant activity. In two studies inhibition of SARS-CoV-2 PLpro protease (nsp3) and 3CLp was shown. This was not confirmed, however, in a third study (Jin et al, 2020; Tomczak et al, 2021; Gurard-Levin et al, 2020).
Inputs: 3CLp inhibitors + 3CLp dimer
Outputs: 3CLp dimer:3CLp inhibitors
Compartment: cytosol
References, PMID: 33984267, 34029993, 33574416, 32896566, 33152262, 32737471, 32045235, 32374457, 32272481, 33062953, 15507456, 34075346, 33452205, 34726479, 32541865

Members (1): ISCU
Severe acute respiratory syndrome coronavirus 2 genes: ORF1ab, rep

These steps make up the pathway: Maturation of replicase proteins
Reactome R-HSA-9694301

Parent pathway: Translation of Replicase and Assembly of the Replication Transcription Complex

This COVID-19 pathway has been created by a combination of computational inference from SARS-CoV-1 data (https://reactome.org/documentation/inferred-events) and manual curation, as described in the summation for the overall SARS-CoV-2 infection pathway.
Production of polyprotein fragments (so called replicase proteins) involves the repeated autocleavage of the polyprotein, liberating the two endopeptidases that finally cleave all fragments efficiently. Only nsp3 and nsp4 are post-translationally modified, they are glycosylated (Muramatsu et al, 2015; Harcourt et al, 2004; Oostra et al, 2007).
References, PMID: 17855519, 27799534, 15564471